Reaction catalysed:
- adenylyl-molybdopterin + molybdate = Mo-molybdopterin + AMP + H(+)
Rhea reactions: adenylyl-molybdopterin + molybdate = Mo-molybdopterin + AMP + H(+) (RHEA:35047)
Cofactors recorded on its proteins: Mg(2+) (27)
Pathways recorded on its proteins:
- Cofactor biosynthesis; molybdopterin biosynthesis (27)

Swiss-Prot proteins (27 in 25 organisms):
- Arabidopsis thaliana (Mouse-ear cress): CNX1 (Q39054)
- Bacillus subtilis (strain 168): moeA (O31703)
- Dictyostelium discoideum (Social amoeba): gphn (Q54KM0)
- Drosophila melanogaster (Fruit fly): cin (P39205)
- Escherichia coli (strain K12): moeA (P12281)
- Gallus gallus (Chicken): GPHN (Q9PW38)
- Haemophilus influenzae (strain ATCC 51907 / DSM 11121 / KW20 / Rd): moeA (P45210)
- Homo sapiens (Human): GPHN (Q9NQX3)
- Mus musculus (Mouse): Gphn (Q8BUV3)
- Mycobacterium tuberculosis (strain ATCC 25618 / H37Rv): moeA1 (P9WJQ7), moaE2 (P9WJQ5)
- Mycobacterium tuberculosis (strain CDC 1551 / Oshkosh): moeA1 (P9WJQ6), moaE2 (P9WJQ4)
- Nostoc sp. (strain PCC 7120 / SAG 25.82 / UTEX 2576): moeA (Q44243)
- Ogataea parapolymorpha (strain ATCC 26012 / BCRC 20466 / JCM 22074 / NRRL Y-7560 / DL-1) (Yeast) (Hansenula polymorpha): CNX3 (W1QDJ3)
- Rattus norvegicus (Rat): Gphn (Q03555)
- Salmonella typhimurium (strain LT2 / SGSC1412 / ATCC 700720): moeA (Q56066)
- Staphylococcus aureus (strain COL): moeA (Q5HDT4)
- Staphylococcus aureus (strain MRSA252): moeA (Q6GEG1)
- Staphylococcus aureus (strain MSSA476): moeA (Q6G749)
- Staphylococcus aureus (strain MW2): moeA (Q8NVA1)
- Staphylococcus aureus (strain Mu50 / ATCC 700699): moeA (P65407)
- Staphylococcus aureus (strain N315): moeA (P99139)
- Staphylococcus epidermidis (strain ATCC 12228 / FDA PCI 1200): moeA (Q8CNE1)
- Staphylococcus epidermidis (strain ATCC 35984 / DSM 28319 / BCRC 17069 / CCUG 31568 / BM 3577 / RP62A): moeA (Q5HLX6)
- Synechococcus elongatus (strain ATCC 33912 / PCC 7942 / FACHB-805) (Anacystis nidulans R2): moeA (Q56207)
- Synechocystis sp. (strain ATCC 27184 / PCC 6803 / Kazusa): moeA (Q55368)

This is EC 2.10.1.1, molybdopterin molybdotransferase.
Class: Transferases (EC 2.-.-.-) > Transferring molybdenum- or tungsten-containing groups (EC 2.10.-.-) > Molybdenumtransferases or tungstentransferases with sulfide groups as acceptors (EC 2.10.1.-)
Comments:
- Catalyzes the insertion of molybdenum into the ene-dithiol group of molybdopterin.
- In eukaryotes this reaction is catalyzed by the N-terminal domain of a fusion protein whose C-terminal domain catalyzes EC 2.7.7.75.
